CDCA8 (Homo sapiens): relations recorded in PhosphoSitePlus

CDCA8 has its phosphorylation controlled by AURKB [PMID 15249581, 16565220, 17241471, 17287340, 17483322, 18212344 and 43 more]; CDK1 [PMID 16565220, 17287340, 17483322, 18212344, 18669648, 18691976 and 40 more]; TTK [PMID 18243099, 19530738, 20860994].
CDCA8 has its state changed by CDK1 [PMID 16565220, 17287340, 17483322, 18212344, 18669648, 18691976 and 42 more].